Text mining of the figure suggests these Mus musculus genes: rs, ras, Mtor

Caption: Luteolin (Lut) modulates the Raf/PI3K signaling pathway in KRAS and BRAF mutated cancer cells and HER2-overexpressing cancer cells. Luteolin inhibits Ras’s downstream client proteins and PI3K signaling pathways. Luteolin noncompetitively binds with ATP to abolish Raf activity and competitively binds with ATP to inhibit PI3K activity. However, p21 induction by luteolin could confer on cancer cells a survival advantage by activating mTOR signaling. mTOR, mammalian target of rapamycin.
Paper: Molecular targets of luteolin in cancer. Muobarak J. Tuorkey. Eur J Cancer Prev. 2016 Jan;25(1):65-76. PMC4885545, F4
Pathway figure: Luteolin (Lut) modulates the Raf/PI3K signaling pathway in KRAS and BRAF mutated cancer cells and HER2-overexpressing cancer cells
